L-methionine biosynthesis via de novo pathway in Yersinia pseudotuberculosis serotype IB (strain PB1/+)

Class: Amino-acid biosynthesis

Sub-pathway: O-succinyl-L-homoserine from L-homoserine
Step 1 of 1: Homoserine O-succinyltransferase, gene metAS (YPTS_3844), UniProt B2K4Z5, EC 2.3.1.46
  L-homoserine + succinyl-CoA = O-succinyl-L-homoserine + CoA [RHEA:22008]
  Location: Cytoplasm
  Evidence for the pathway: by sequence model
